# endoglin (CD105)
Class: protein
Family: CD molecules
Genes: human ENG; mouse Eng; rat Eng

Ligands:
1. carotuximab (antibody, binding, selective; pKd 9.0; human)